# HOXD8 (homeobox D8)

Organism: Homo sapiens
Source: CollecTRI2
Regulator class: DNA-binding transcription factor
Content: signed links from curated resources and from text mining of abstracts (ExTRI2); counts in brackets are statements of an increase or a decrease

Activated targets (11):
- ANGPT2 (angiopoietin 2): ExTRI2, GEREDB (2 up, 0 down); PMID 19825936
- DIAPH2 (diaphanous related formin 2): ExTRI2; PMID 30626726
- HOXC5 (homeobox C5): ExTRI2; PMID 1346761
- HOXC9 (homeobox C9): ExTRI2; PMID 22879880
- LINC01116 (long independently transcribed non-coding RNA 1116): ExTRI2; PMID 33311496
- PARP1 (poly(ADP-ribose) polymerase 1): ExTRI2; PMID 28457970
- PROX1 (prospero homeobox 1): ExTRI2, GEREDB (3 up, 0 down); PMID 19825936
- PTGDR (prostaglandin D2 receptor): ExTRI2; PMID 30626726
- RUNX2 (RUNX family transcription factor 2): ExTRI2 (2 up, 0 down); PMID 36313394, 30464226
- SHMT1 (serine hydroxymethyltransferase 1): ExTRI2 (4 up, 0 down); PMID 37752684
- SLTM (SAFB like transcription modulator): ExTRI2; PMID 27748920

Repressed targets (5):
- AKT1 (AKT serine/threonine kinase 1): ExTRI2 (0 up, 2 down); PMID 34454307, 38130932
- MTOR (mechanistic target of rapamycin kinase): ExTRI2; PMID 34454307
- BIRC8 (baculoviral IAP repeat containing 8): ExTRI2 (0 up, 3 down); PMID 34345288, 38130932
- PAX3 (paired box 3): ExTRI2; PMID 30626726
- HOXD9 (homeobox D9): ExTRI2; PMID 7926763

Targets with no sign in the literature, given a positive sign by the database's default rules (2):
- CDKN2A (cyclin dependent kinase inhibitor 2A): HTRI; PMID 19340300
- SIX2 (SIX homeobox 2): ExTRI2; PMID 28842839
